L-lysine biosynthesis via DAP pathway in Maricaulis maris (strain MCS10) (Caulobacter maris)

Class: Amino-acid biosynthesis

Sub-pathway: LL-2,6-diaminopimelate from (S)-tetrahydrodipicolinate (succinylase route)
Step 1 of 3: 2,3,4,5-tetrahydropyridine-2,6-dicarboxylate N-succinyltransferase, gene dapD (Mmar10_0454), UniProt Q0ASJ0, EC 2.3.1.117
  (S)-2,3,4,5-tetrahydrodipicolinate + succinyl-CoA + H2O = (S)-2-succinylamino-6-oxoheptanedioate + CoA [RHEA:17325]
  Location: Cytoplasm
  Evidence for the pathway: by sequence model
Step 3 of 3: Succinyl-diaminopimelate desuccinylase, gene dapE (Mmar10_0449), UniProt Q0ASJ5, EC 3.5.1.18
  N-succinyl-(2S,6S)-2,6-diaminopimelate + H2O = (2S,6S)-2,6-diaminopimelate + succinate [RHEA:22608]
  Cofactors: Zn(2+), Co(2+)
  Evidence for the pathway: by sequence model
